Organism: Cricetulus griseus (Chinese hamster) (Cricetulus barabensis griseus)

Sub-pathway: GDP-L-fucose from GDP-alpha-D-mannose
Step 1 of 2: GDP-mannose 4,6 dehydratase, gene GMDS, UniProt Q8K3X3, EC 4.2.1.47
  GDP-alpha-D-mannose => GDP-4-dehydro-alpha-D-rhamnose + H2O [RHEA:23820]
  Cofactors: NADP(+)
  Regulation: Inhibited by GDP-fucose.
  Function: Catalyzes the conversion of GDP-D-mannose to GDP-4-dehydro-6-deoxy-D-mannose.
  Evidence for the pathway: by similarity
Step 2 of 2: GDP-L-fucose synthase, gene GFUS, UniProt Q8K3X2, EC 1.1.1.271
  GDP-beta-L-fucose + NADP(+) = GDP-4-dehydro-alpha-D-rhamnose + NADPH + H(+) [RHEA:18885]
  Function: Catalyzes the two-step NADP-dependent conversion of GDP-4-dehydro-6-deoxy-D-mannose to GDP-fucose, involving an epimerase and a reductase reaction.
  Evidence for the pathway: by similarity

Pathway: GDP-L-fucose biosynthesis via de novo pathway (nucleotide-sugar biosynthesis) in Cricetulus griseus (Chinese hamster) (Cricetulus barabensis griseus).
